Organism: Cyanothece sp. (strain PCC 7425 / ATCC 29141)

Sub-pathway: orotate from (S)-dihydroorotate (quinone route)
Step 1 of 1: Dihydroorotate dehydrogenase (quinone), gene pyrD (Cyan7425_0825), UniProt B8HW33, EC 1.3.5.2
  (S)-dihydroorotate + a quinone = orotate + a quinol [RHEA:30187]
  Cofactors: FMN
  Location: Cell membrane; Peripheral membrane protein
  Function: Catalyzes the conversion of dihydroorotate to orotate with quinone as electron acceptor.
  Evidence for the pathway: by sequence model

Pathway: UMP biosynthesis via de novo pathway (pyrimidine metabolism) in Cyanothece sp. (strain PCC 7425 / ATCC 29141).
